One subsystem of iYS854, a genome-scale metabolic model of Staphylococcus aureus subsp. aureus USA300_TCH1516: 181 reactions and 163 genes.

- H2O + O-Phospho-4-hydroxy-L-threonine => 4-Hydroxy-L-threonine + H+ + Phosphate in the cytosol. 4-Hydroxy-L-threonine synthase, encoded by USA300HOU_RS06755.
- 2 Acetyl-CoA <=> Acetoacetyl-CoA + CoA in the cytosol. Acetyl-CoA C-acetyltransferase (EC 2.3.1.9), encoded by USA300HOU_RS01880 or (USA300HOU_RS03015 or USA300HOU_RS01190). Rhea 21038, 21037; KEGG R00238; MetaNetX MNXR95194.
- Acetoacetyl-CoA + Acetyl-CoA + H2O => CoA + H+ + Hydroxymethylglutaryl CoA in the cytosol. Hydroxymethylglutaryl CoA synthase (EC 2.3.3.10), encoded by USA300HOU_RS13820. MetaNetX MNXR100660.
- 2 H+ + Hydroxymethylglutaryl CoA + 2 NADPH => CoA + R Mevalonate + 2 NADP+ in the cytosol. Hydroxymethylglutaryl CoA reductase (EC 1.1.1.34), encoded by USA300HOU_RS13815. MetaNetX MNXR100659.
- ATP + R Mevalonate => R 5 Phosphomevalonate + ADP in the cytosol. Mevalonate kinase (atp), encoded by USA300HOU_RS03085.
- R 5 Phosphomevalonate + ATP => R 5 Diphosphomevalonate + ADP in the cytosol. Phosphomevalonate kinase (EC 2.7.4.2), encoded by USA300HOU_RS03095. Rhea 16341, 16344; KEGG R03245; MetaNetX MNXR103043.
- R 5 Diphosphomevalonate + ATP => ADP + CO2 + Isopentenyl diphosphate + Phosphate in the cytosol. Diphosphomevalonate decarboxylase (EC 4.1.1.33), encoded by USA300HOU_RS03090. Rhea 23735, 23734; KEGG R01121; MetaNetX MNXR97776.
- Dimethylallyl diphosphate + Isopentenyl diphosphate => Geranyl diphosphate + Diphosphate in the cytosol. Dimethylallyltranstransferase (EC 2.5.1.1), encoded by USA300HOU_RS08130. Rhea 22410, 22409; KEGG R01658; MetaNetX MNXR97512.
- Geranyl diphosphate + Isopentenyl diphosphate => Farnesyl diphosphate + Diphosphate in the cytosol. Geranyltranstransferase (EC 2.5.1.10), encoded by USA300HOU_RS08130. Rhea 19361, 19364; KEGG R02003; MetaNetX MNXR99634.
- Farnesyl diphosphate + Isopentenyl diphosphate => Geranylgeranyl diphosphate + Diphosphate in the cytosol. Farnesyltranstransferase (EC 2.5.1.29), encoded by USA300HOU_RS07525 and USA300HOU_RS07515. Rhea 17656, 17653; KEGG R02061; MetaNetX MNXR99650.
- Geranylgeranyl diphosphate + Isopentenyl diphosphate => All trans Pentaprenyl diphosphate + Diphosphate in the cytosol. Geranylgeranyltranstransferase (EC 2.5.1.81), encoded by USA300HOU_RS07525 and USA300HOU_RS07515. Rhea 25696, 25697; KEGG R07475; MetaNetX MNXR100137.
- Isopentenyl diphosphate + All trans Pentaprenyl diphosphate => All trans Hexaprenyl diphosphate + Diphosphate in the cytosol. Trans pentaprenyltranstransferase (EC 2.5.1.-), encoded by USA300HOU_RS07525 and USA300HOU_RS07515. Rhea 22632, 22634; KEGG R05613; MetaNetX MNXR103150.
- All trans Hexaprenyl diphosphate + Isopentenyl diphosphate => All-trans-Heptaprenyl diphosphate + Diphosphate in the cytosol. Trans-hexaprenyltranstransferase (EC 2.5.1.-), encoded by USA300HOU_RS07525 and USA300HOU_RS07515. Rhea 20839, 20837; KEGG R05612; MetaNetX MNXR100621.
- 1,4-Dihydroxy-2-naphthoate + All-trans-Heptaprenyl diphosphate => 2 Demethylmenaquinone 7 + CO2 + H+ + Diphosphate in the cytosol. 1 4-dihydroxy-2-naphthoate octaprenyltransferase, encoded by USA300HOU_RS05180.
- 2 Demethylmenaquinone 7 + S-Adenosyl-L-methionine => S-Adenosyl-L-homocysteine + H+ + Menaquinone 7 in the cytosol. 11,4-dihydroxy-2-naphthoate octaprenyltransferase, encoded by USA300HOU_RS07520.
- Farnesyl diphosphate + H2O + Protoheme => Heme O + Diphosphate in the cytosol. Heme O synthase (EC 2.5.1.-), encoded by USA300HOU_RS05570. Rhea 28073, 28070; KEGG R07411; MetaNetX MNXR100596.
- H2O + Heme O => 4 H+ + Heme A C49H55FeN4O6 in the cytosol. Heme A synthase (EC 1.3), encoded by USA300HOU_RS05565. KEGG R07412; MetaNetX MNXR100591.
- 2 Farnesyl diphosphate => Diphosphate + Presqualene diphosphate in the cytosol. Presqualene synthase, encoded by USA300HOU_RS13905.
- Presqualene diphosphate => 15-cis-dehydrosqualene + Diphosphate in the cytosol. Dehydrosqualene synthase, encoded by USA300HOU_RS13905.
- Isopentenyl diphosphate <=> Dimethylallyl diphosphate in the cytosol. Isopentenyl-diphosphate D-isomerase (EC 5.3.3.2), encoded by USA300HOU_RS12690. Rhea 23286, 23287; KEGG R01123; MetaNetX MNXR100796.
- CTP + R Mevalonate => R 5 Phosphomevalonate + CDP + H+ in the cytosol. Mevalonate kinase  ctp (EC 2.7.1.36), encoded by USA300HOU_RS03085. MetaNetX MNXR101496.
- GTP + R Mevalonate => R 5 Phosphomevalonate + GDP + H+ in the cytosol. Mevalonate kinase  gtp (EC 2.7.1.36), encoded by USA300HOU_RS03085. MetaNetX MNXR101497.
- R Mevalonate + UTP => R 5 Phosphomevalonate + H+ + UDP in the cytosol. Mevalonate kinase  utp (EC 2.7.1.36), encoded by USA300HOU_RS03085. MetaNetX MNXR101498.
- 2-Amino-4-hydroxy-6-(erythro-1,2,3-trihydroxypropyl)dihydropteridine triphosphate + 3 H2O => Dihydroneopterin + 3 H+ + 3 Phosphate in the cytosol. Alkaline phosphatase (Dihydroneopterin), encoded by USA300HOU_RS14280.
- Chorismate + L-Glutamine => 4-amino-4-deoxychorismate + L-Glutamate in the cytosol. 4-amino-4-deoxychorismate synthase (EC 2.6.1.85), encoded by USA300HOU_RS03855 or USA300HOU_RS06965. Rhea 11672, 11675; KEGG R01716; MetaNetX MNXR95440.
- 4-amino-4-deoxychorismate => 4-Aminobenzoate + H+ + Pyruvate in the cytosol. 4-aminobenzoate synthase (EC 4.1.3.38), encoded by USA300HOU_RS03860. Rhea 16201, 16203; KEGG R05553; MetaNetX MNXR95436.
- 4-Aminobenzoate + 6-hydroxymethyl-dihydropterin pyrophosphate => Dihydropteroate + Diphosphate in the cytosol. Dihydropteroate synthase (EC 2.5.1.15), encoded by USA300HOU_RS02635. Rhea 19950, 19949; KEGG R03067; MetaNetX MNXR140085.
- ATP + Dihydropteroate + L-Glutamate => ADP + 7,8-Dihydrofolate + H+ + Phosphate in the cytosol. Dihydrofolate synthase (EC 6.3.2.12, 6.3.2.17), encoded by USA300HOU_RS08805. Rhea 23585, 23587; KEGG R02237; MetaNetX MNXR140043.
- 7,8-Dihydrofolate + H+ + NADPH <=> NADP+ + 5,6,7,8-Tetrahydrofolate in the cytosol. Dihydrofolate reductase (EC 1.5.1.3), encoded by USA300HOU_RS07290. Rhea 15010, 15009; KEGG R00939; MetaNetX MNXR97401.
- S-Aminomethyldihydrolipoylprotein (gcvH) + 5,6,7,8-Tetrahydrofolate => Dihydrolipolprotein (gcvH) + 5,10-Methylenetetrahydrofolate + Ammonium in the cytosol. Glycine cleavage complex, encoded by USA300HOU_RS04375 and USA300HOU_RS08205.
- Dihydrolipolprotein (gcvH) + NAD+ <=> GcvH N6-(lipoyl)lysine + H+ + NADH in the cytosol. Glycine-cleavage complex, encoded by USA300HOU_RS05470 and USA300HOU_RS04375.
- GcvH N6-(lipoyl)lysine + Glycine + H+ => CO2 + S-Aminomethyldihydrolipoylprotein (gcvH) in the cytosol. Glycine-cleavage complex, encoded by USA300HOU_RS08195 and USA300HOU_RS08200 and USA300HOU_RS04375.
- 3-Methyl-2-oxobutanoate + H2O + 5,10-Methylenetetrahydrofolate => 2-Dehydropantoate + 5,6,7,8-Tetrahydrofolate in the cytosol. 3-methyl-2-oxobutanoate hydroxymethyltransferase (EC 2.1.2.11), encoded by USA300HOU_RS14085. Rhea 11824, 11827; KEGG R01226; MetaNetX MNXR101702.
- 2-Dehydropantoate + H+ + NADPH <=> NADP+ + (R)-Pantoate in the cytosol. 2-dehydropantoate 2-reductase (EC 1.1.1.169), encoded by USA300HOU_RS11075 or (USA300HOU_RS14090 or USA300HOU_RS13245). Rhea 16233, 16234; KEGG R02472; MetaNetX MNXR97779.
- Beta-Alanine + ATP + (R)-Pantoate => AMP + (R)-Pantothenate + Diphosphate in the cytosol. Pantothenate synthase, encoded by USA300HOU_RS14080.
- ATP + (R)-Pantothenate => D-4'-Phosphopantothenate + ADP in the cytosol. Pantothenate kinase, encoded by USA300HOU_RS11500.
- D-4'-Phosphopantothenate + CTP + L-Cysteine => N-((R)-4-Phosphopantothenoyl)-L-cysteine + CMP + Diphosphate in the cytosol. Phosphopantothenate-cysteine ligase, encoded by USA300HOU_RS06085.
- N-((R)-4-Phosphopantothenoyl)-L-cysteine + H+ => CO2 + Pantetheine 4'-phosphate in the cytosol. Phosphopantothenoylcysteine decarboxylase (EC 4.1.1.36), encoded by USA300HOU_RS06085. Rhea 16793, 16796; KEGG R03269; MetaNetX MNXR103098.
- ATP + H+ + Pantetheine 4'-phosphate => Dephospho-CoA + Diphosphate in the cytosol. Pantetheine-phosphate adenylyltransferase (EC 2.7.7.3), encoded by USA300HOU_RS05615. Rhea 19803, 19802; KEGG R03035; MetaNetX MNXR95892.
- ATP + Dephospho-CoA => ADP + CoA in the cytosol. Dephospho-CoA kinase, encoded by USA300HOU_RS08945.
- ATP + Formate + 5,6,7,8-Tetrahydrofolate => 10-Formyltetrahydrofolate + ADP + Phosphate in the cytosol. Formate-tetrahydrofolate ligase (EC 6.3.4.3), encoded by USA300HOU_RS09195. Rhea 20221, 20223; KEGG R00943; MetaNetX MNXR99672.
- H2O + 5,10-Methenyltetrahydrofolate <=> 10-Formyltetrahydrofolate + H+ in the cytosol. Methenyltetrahydrofolate cyclohydrolase (EC 3.5.4.9, 1.5.1.15), encoded by USA300HOU_RS05295 or USA300HOU_RS09195. Rhea 23701, 23700; KEGG R01655; MetaNetX MNXR101748.
- 5,10-Methylenetetrahydrofolate + NADP+ <=> 5,10-Methenyltetrahydrofolate + NADPH in the cytosol. Methylenetetrahydrofolate dehydrogenase (NADP) (EC 1.5.1.5), encoded by USA300HOU_RS05295. Rhea 22814, 22813; KEGG R01220; MetaNetX MNXR101749.
- H+ + 5,10-Methylenetetrahydrofolate + NADPH => 5-Methyltetrahydrofolate + NADP+ in the cytosol. 5, 10 methylenetetrahydrofolate reductase NADPH (EC 1.5.1.20), encoded by USA300HOU_RS01895. Rhea 19817, 19818; KEGG R01224; MetaNetX MNXR101752.
- Glyceraldehyde 3-phosphate + H+ + Pyruvate => CO2 + 1-deoxy-D-xylulose 5-phosphate in the cytosol. 1-deoxy-D-xylulose 5-phosphate synthase (EC 2.2.1.7), no gene assigned. Rhea 12605, 12607; KEGG R05636; MetaNetX MNXR97831.
- ATP + L-Cysteine + 1-deoxy-D-xylulose 5-phosphate + L-Tyrosine => 4-Hydroxy-benzyl alcohol + 4-Methyl-5-(2-phosphoethyl)-thiazole + L-Alanine + AMP + CO2 + H2O + Diphosphate in the cytosol. Thiazole phosphate synthesis, encoded by USA300HOU_RS08635 or USA300HOU_RS09100.
- 2-Methyl-4-amino-5-hydroxymethylpyrimidine diphosphate + 4-Methyl-5-(2-phosphoethyl)-thiazole + H+ => Diphosphate + Thiamin monophosphate in the cytosol. Thiamine-phosphate diphosphorylase (EC 2.5.1.3), encoded by USA300HOU_RS11295. Rhea 22328, 22329; KEGG R03223; MetaNetX MNXR104908.
- H2O + Thiamin monophosphate => Diphosphate + Thiamin in the cytosol. Thiamine Monophosphate Phosphatase, encoded by USA300HOU_RS06135.
- H2O + Thiamin => 4-Amino-5-hydroxymethyl-2-methylpyrimidine + 4-Methyl-5-(2-hydroxyethyl)-thiazole in the cytosol. Aminopyrimidine aminohydrolase, encoded by USA300HOU_RS11310.
- 4-Amino-5-hydroxymethyl-2-methylpyrimidine + ATP => 4-Amino-2-methyl-5-phosphomethylpyrimidine + ADP in the cytosol. Hydroxymethylpyrimidine kinase (ATP), encoded by USA300HOU_RS11305.
- 4-Amino-2-methyl-5-phosphomethylpyrimidine + ATP => 2-Methyl-4-amino-5-hydroxymethylpyrimidine diphosphate + ADP in the cytosol. Phosphomethylpyrimidine kinase (EC 2.7.4.7), encoded by USA300HOU_RS11305. MetaNetX MNXR143305.
- 4-Methyl-5-(2-hydroxyethyl)-thiazole + ATP => 4-Methyl-5-(2-phosphoethyl)-thiazole + ADP in the cytosol. Hydroxyethylthiazole kinase, encoded by USA300HOU_RS11300.
- ATP + Thiamin => AMP + Thiamine diphosphate in the cytosol. Thiamine diphosphokinase, encoded by USA300HOU_RS06145.
- H2O + Thiamine diphosphate => Diphosphate + Thiamin monophosphate in the cytosol. Thiamine Pyrophosphate Phosphatase, encoded by USA300HOU_RS06135.
- L-Alanine + H+ + Pimeloyl-CoA <=> 8-Amino-7-oxononanoate + CO2 + CoA in the cytosol. 8-amino-7-oxononanoate synthase (EC 2.3.1.47), encoded by USA300HOU_RS13120. Rhea 20713, 20715; KEGG R03210; MetaNetX MNXR95854.
- 8-Amino-7-oxononanoate + S-Adenosyl-L-methionine <=> S-Adenosyl-4-methylthio-2-oxobutanoate + 7,8-Diaminononanoate in the cytosol. Adenosylmethionine-8-amino-7-oxononanoate transaminase (EC 2.6.1.62), encoded by USA300HOU_RS13130. Rhea 16863, 16861; KEGG R03231; MetaNetX MNXR95806.
- ATP + CO2 + 7,8-Diaminononanoate => ADP + Dethiobiotin + 3 H+ + Phosphate in the cytosol. Dethiobiotin synthase (EC 6.3.3.3), encoded by USA300HOU_RS13135. Rhea 15807, 15808; KEGG R03182; MetaNetX MNXR97180.
- Dethiobiotin + 2 Sulfur <=> Biotin + Hydrogen sulfide in the cytosol. Biotin synthase (EC 2.8.1.6), encoded by USA300HOU_RS13125. MetaNetX MNXR138148.
- S-Adenosyl-L-methionine + Dethiobiotin + Sulfur => Biotin + 5'-Deoxyadenosine + H+ + L-Methionine in the cytosol. Biotin synthase (EC 2.8.1.6), encoded by USA300HOU_RS13125. MetaNetX MNXR138149.
- [2Fe-2S] iron-sulfur cluster + S-Adenosyl-L-methionine + Dethiobiotin => [2Fe-1S] desulfurated iron-sulfur cluster + Biotin + 5'-Deoxyadenosine + H+ + L-Methionine in the cytosol. Biotin synthase, encoded by USA300HOU_RS13125. MetaNetX MNXR96344.
- [2Fe-1S] desulfurated iron-sulfur cluster + ATP + H2O + SufBCD scaffold complex + SufSE with bound sulfur => ADP + 5 H+ + Phosphate + SufBCD with bound [2Fe-2S] cluster + SufSE sulfur acceptor complex in the cytosol. SUF [2Fe-2S] regeneration, encoded by USA300HOU_RS04525 and USA300HOU_RS04530 and USA300HOU_RS04520 and USA300HOU_RS04535 and USA300HOU_RS04515. MetaNetX MNXR104149.
- ATP + FADH2 + 2 Fe2+ + H2O + SufBCD with bound [2Fe-2S] cluster + 2 SufSE with bound sulfur => ADP + FAD + 7 H+ + Phosphate + SufBCD with two bound [2Fe-2S] clusters + 2 SufSE sulfur acceptor complex in the cytosol. SUF [2Fe-2S] Synthesis II, encoded by USA300HOU_RS04525 and USA300HOU_RS04530 and USA300HOU_RS04520 and USA300HOU_RS04535 and USA300HOU_RS04515. MetaNetX MNXR104151.
- FADH2 + 2 H+ + SufBCD with two bound [2Fe-2S] clusters => FAD + SufBCD with bound [4Fe-4S] cluster in the cytosol. SUF [4Fe-4S] Reduction, encoded by USA300HOU_RS04520 and USA300HOU_RS04535 and USA300HOU_RS04515. MetaNetX MNXR104171.
- 4 H+ + SufBCD with bound [4Fe-4S] cluster => [4Fe-4S] iron-sulfur cluster + SufBCD scaffold complex in the cytosol. SUF [4Fe-4S] Transfer, encoded by (USA300HOU_RS04660 or USA300HOU_RS04640 or USA300HOU_RS04825) and USA300HOU_RS04520 and USA300HOU_RS04535 and USA300HOU_RS04515. MetaNetX MNXR104172.
- [4Fe-4S] iron-sulfur cluster + 2 S-Adenosyl-L-methionine + H+ + NAD+ + Octanoate (protein bound) => [2Fe-2S] iron-sulfur cluster + 2 5'-Deoxyadenosine + 2 Fe2+ + Lipoate (protein bound) + 2 L-Methionine + NADH in the cytosol. Lipoate synthase, encoded by USA300HOU_RS04580. MetaNetX MNXR101090.
- Coproporphyrin III + Fe2+ => Fe-Coproporphyrin III + 2 H+ in the cytosol. Coproporphyrin III ferrochelatas, encoded by USA300HOU_RS09790.
- 2 S-Adenosyl-L-methionine + Fe-Coproporphyrin III => 2 CO2 + 2 5'-Deoxyadenosine + 4 H+ + 2 L-Methionine + Protoheme in the cytosol. Fe-coproporphyrin III oxidase/dehydrogenase, encoded by USA300HOU_RS03070.
- 4 H+ + SufBCD with bound [4Fe-4S] cluster => [4Fe-4S] iron-sulfur cluster + SufBCD scaffold complex in the cytosol. SUF [4Fe-4S] Transfer, encoded by USA300HOU_RS04520 and USA300HOU_RS04535 and USA300HOU_RS04515. MetaNetX MNXR104172.
- L-Cysteine + SufSE sulfur acceptor complex => L-Alanine + SufSE with bound sulfur in the cytosol. SUF Cysteine desulfuration, encoded by USA300HOU_RS04525 and USA300HOU_RS04530. MetaNetX MNXR104298.
- MoaD Protein with bound AMP + NADH + SufSE with bound sulfur => AMP + MoaD Protein with thiocarboxylate + NAD+ + SufSE sulfur acceptor complex in the cytosol. MoaD sulfuration (nadh, assumed), encoded by USA300HOU_RS12330.
- Cyclic pyranopterin monophosphate + Copper + 2 MoaD Protein with thiocarboxylate => 5 H+ + 2 MoaD Protein with carboxylate + Molybdopterin in the cytosol. Molybdopterin synthase, encoded by USA300HOU_RS12295 and USA300HOU_RS12300. MetaNetX MNXR143253.
- ATP + H+ + MoaD Protein with carboxylate => MoaD Protein with bound AMP + Diphosphate in the cytosol. Molybdopterin synthase sulfurylase, encoded by USA300HOU_RS12325 and USA300HOU_RS12295. MetaNetX MNXR101736.
- ATP + H+ + Molybdopterin => Adenylated molybdopterin + Diphosphate in the cytosol. Molybdopterin adenylyltransferase (EC 2.7.7.75), encoded by USA300HOU_RS12325. Rhea 31333, 31334; KEGG R09726; MetaNetX MNXR101730.
- 2 H+ + Molybdate + Adenylated molybdopterin => AMP + Copper + H2O + Molybdenum cofactor in the cytosol. Molybdenum cofactor synthase, encoded by USA300HOU_RS12310. MetaNetX MNXR138626.
- 4 H+ + SufBCD with bound [2Fe-2S] cluster => [2Fe-2S] iron-sulfur cluster + SufBCD scaffold complex in the cytosol. SUF [2Fe-2S] Transfer, encoded by (USA300HOU_RS04660 or USA300HOU_RS04640 or USA300HOU_RS04825) and USA300HOU_RS04520 and USA300HOU_RS04535 and USA300HOU_RS04515. MetaNetX MNXR104152.
- 4 H+ + SufBCD with bound [2Fe-2S] cluster => [2Fe-2S] iron-sulfur cluster + SufBCD scaffold complex in the cytosol. SUF [2Fe-2S] Transfer, encoded by USA300HOU_RS04520 and USA300HOU_RS04535 and USA300HOU_RS04515. MetaNetX MNXR104152.
- H+ + NADPH + Pyruvate + Staphylopine intermediate <=> H2O + NADP+ + Staphylopine in the cytosol. XNA condensation, encoded by USA300HOU_RS13380.
- 2-Oxoglutarate + 2 Reduced ferredoxin + L-Glutamine + 2 H+ <=> 2 Oxidized ferredoxin + 2 L-Glutamate in the cytosol. Glutamate synthase (ferredoxin), encoded by USA300HOU_RS13340.
- L-Glutamate + O-Phospho-L-serine => N-(1-amino-1-carboxy-2-ethyl)-glutamic acid + Phosphate in the cytosol. N-(1-amino-1-carboxy-2-ethyl)-glutamic acid Synthase, encoded by USA300HOU_RS00605.
- H2O + N-(1-amino-1-carboxy-2-ethyl)-glutamic acid + NAD+ => 2,3-diaminopropionate + 2-Oxoglutarate + H+ + NADH in the cytosol. DAPAS, encoded by USA300HOU_RS00610.
- 2,3-diaminopropionate + ATP + Citrate + H+ => ADP + Citryl-L2,3-diamino-propionic acid + Phosphate in the cytosol. Citryl-L2,3-diamino-propionic acid Synthase, encoded by USA300HOU_RS00625.
- Citryl-L2,3-diamino-propionic acid => Citrl-diaminoethane + CO2 in the cytosol. Citryl-L2,3-diamino-propionic acid decarboxylase, encoded by USA300HOU_RS00640.
- ATP + Citrate + Citrl-diaminoethane + H2O => AMP + H+ + L-2,3-diaminopropionyl-citryl-diaminoethane + Diphosphate in the cytosol. L-2,3-diaminopropionyl-citryl-diaminoethane Synthase, encoded by USA300HOU_RS00630.
- 2-Oxoglutarate + ATP + H2O + L-2,3-diaminopropionyl-citryl-diaminoethane => AMP + H+ + Diphosphate + Staphyloferrin B in the cytosol. Staphyloferrin B Synthase, encoded by USA300HOU_RS00615.
- 2-Oxoglutarate + H+ + Isochorismate => 2-succinyl-5-enolpyruvyl-6-hydroxy-3-cyclohexene-1-carboxylate + CO2 in the cytosol. 2-succinyl-5-enolpyruvyl-6-hydroxy-3-cyclohexene-1-carboxylate synthase (EC 2.2.1.9), encoded by USA300HOU_RS05190. Rhea 25593, 25596; KEGG R08165; MetaNetX MNXR104329.
- 2-succinyl-5-enolpyruvyl-6-hydroxy-3-cyclohexene-1-carboxylate => 2-Succinyl-6-hydroxy-2,4-cyclohexadiene-1-carboxylate + Pyruvate in the cytosol. 2-succinyl-6-hydroxy-2,4-cyclohexadiene 1-carboxylate synthase (EC 4.2.99.20), encoded by USA300HOU_RS05190. Rhea 25598, 25600; KEGG R08166; MetaNetX MNXR111742.
- 2-Succinyl-6-hydroxy-2,4-cyclohexadiene-1-carboxylate => H2O + O-Succinylbenzoate in the cytosol. O-succinylbenzoate-CoA synthase (EC 4.2.1.113), encoded by USA300HOU_RS09525. Rhea 10196, 10199; KEGG R04031; MetaNetX MNXR108605.
- ATP + CoA + H+ + O-Succinylbenzoate => AMP + Diphosphate + O-Succinylbenzoyl-CoA in the cytosol. O-succinylbenzoate-CoA ligase, encoded by USA300HOU_RS09530.
- H+ + O-Succinylbenzoyl-CoA => 1,4-dihydroxy-2-napthoyl-CoA + H2O in the cytosol. 1,4-dihydroxy-2-napthoyl-CoA synthase, encoded by USA300HOU_RS05200. MetaNetX MNXR97412.
- 1,4-dihydroxy-2-napthoyl-CoA + H2O => CoA + 1,4-Dihydroxy-2-naphthoate + H+ in the cytosol. 1,4-dihydroxy-2-napthoyl-CoA thioesterase, encoded by USA300HOU_RS06875 or USA300HOU_RS13760. MetaNetX MNXR97413.
- O-Succinylbenzoyl-CoA <=> CoA + 1,4-Dihydroxy-2-naphthoate in the cytosol. Naphthoate synthase (EC 4.1.3.36), encoded by USA300HOU_RS05200. Rhea 15526, 15528; KEGG R04150; MetaNetX MNXR102012.
- O-Succinylbenzoyl-CoA => CoA + 1,4-Dihydroxy-2-naphthoate in the cytosol. Naphthoate synthase (EC 4.1.3.36), encoded by USA300HOU_RS05200. Rhea 15526, 15528; KEGG R04150; MetaNetX MNXR102012.
- Adenosyl cobyrinate diamide + 4 ATP + 4 L-Glutamine + 4 H2O => Adenosyl-cobyric acid + 4 ADP + 4 L-Glutamate + 4 H+ + 4 Phosphate in the cytosol. Adenosylcobyric acid synthase (glutamine-hydrolysing) (EC 6.3.5.10), encoded by USA300HOU_RS10265. MetaNetX MNXR95441.
- Aminomethylpyrimidine + H2O => 4-Amino-5-hydroxymethyl-2-methylpyrimidine + Ammonium in the cytosol. Aminopyrimidine deaminase, encoded by USA300HOU_RS11310.
- L-Aspartate + H+ => Beta-Alanine + CO2 in the cytosol. Aspartate 1-decarboxylase (EC 4.1.1.15, 4.1.1.11), encoded by USA300HOU_RS14075. Rhea 19500, 19499; KEGG R00489; MetaNetX MNXR96077.
- 2 Hydrogen peroxide => 2 H2O + O2 in the cytosol. Catalase (EC 1.11.1.21, 1.11.1.6), encoded by USA300HOU_RS06785. Rhea 20309, 20310; KEGG R00009; MetaNetX MNXR96455.
- Choline + NAD+ => Betaine aldehyde + H+ + NADH in the cytosol. Choline dehydrogenase (EC 1.1.1.1), encoded by USA300HOU_RS14155. Rhea 33054, 33052; KEGG R08557; MetaNetX MNXR96697.
- 2 CoA => Coenzyme A disulfide in the cytosol. Coenzyme A disulfide reductase, encoded by USA300HOU_RS04815.
- D-Ribulose 5-phosphate => 3,4-dihydroxy-2-butanone 4-phosphate + Formate + H+ in the cytosol. 3,4-Dihydroxy-2-butanone-4-phosphate synthase (EC 4.1.99.12), encoded by USA300HOU_RS09390. KEGG R07281; MetaNetX MNXR97178.
- 4-(1-D-Ribitylamino)-5-aminouracil + 3,4-dihydroxy-2-butanone 4-phosphate => 6,7-Dimethyl-8-(1-D-ribityl)lumazine + 2 H2O + H+ + Phosphate in the cytosol. Riboflavin synthase, encoded by USA300HOU_RS09385.
- 2 6,7-Dimethyl-8-(1-D-ribityl)lumazine => 4-(1-D-Ribitylamino)-5-aminouracil + Riboflavin in the cytosol. Riboflavin synthase (EC 2.5.1.9), encoded by USA300HOU_RS09395 and USA300HOU_RS09385. Rhea 20773, 20774; KEGG R00066; MetaNetX MNXR103430.
- H+ + NADPH + Riboflavin => NADP+ + Reduced riboflavin in the cytosol. Flavin reductase (EC 1.5.1.41, 1.5.1.30), encoded by USA300HOU_RS13680. Rhea 19378, 19379; KEGG R05707; MetaNetX MNXR99601.
- ATP + Riboflavin => ADP + FMN in the cytosol. Riboflavin kinase, encoded by USA300HOU_RS06410.
- FMN + H+ + NADPH => Reduced FMN + NADP+ in the cytosol. FMN reductase (EC 1.5.1.38, 1.5.1.39, 1.5.1.-), encoded by USA300HOU_RS01800 or USA300HOU_RS02940. Rhea 21625, 50759; KEGG R05706; MetaNetX MNXR99597.
- ATP + FMN => FAD + Diphosphate in the cytosol. FMN adenylyltransferase, encoded by USA300HOU_RS06410.
- FMN + H+ + NADH => Reduced FMN + NAD+ in the cytosol. FMN reductase (EC 1.5.1.41, 1.5.1.42, 1.5.1.36, 1.5.1.39, 1.5.1.-), encoded by USA300HOU_RS04740. Rhea 21620, 21622; KEGG R05705; MetaNetX MNXR99607.
- 2-Amino-4-hydroxy-6-(erythro-1,2,3-trihydroxypropyl)dihydropteridine triphosphate + H2O => Dihydroneopterin monophosphate + H+ + Diphosphate in the cytosol. Dihydroneopterin triphosphate pyrophosphatase (EC 3.6.1.67), encoded by USA300HOU_RS07595. Rhea 25302, 25305; KEGG R04638; MetaNetX MNXR97680.
- Dihydroneopterin monophosphate + H2O => Dihydroneopterin + Phosphate in the cytosol. Dihydroneopterin monophosphate dephosphorylase (EC 3.6.1.-), encoded by USA300HOU_RS07595. Rhea 25308, 25309; KEGG R04621; MetaNetX MNXR126238.
- ATP + GcvH protein + Lipoate => AMP + N-Lipoyl gcvh protein in the cytosol. GcvH Lipoylation, encoded by USA300HOU_RS04375.
- N-Lipoyl gcvh protein + Lipoyl-adenylate => AMP + GcvH N6-(lipoyl)lysine + 2 H+ in the cytosol. Lipoate protein ligase 2, encoded by USA300HOU_RS04375.
- Gcvh-L protein + Ammonium => Ammonium bound gcvh-L protein + H+ in the cytosol. GcvH-L complex nucleophilic attack, no gene assigned.
- ATP + Ammonium bound gcvh-L protein + Lipoate => AMP + N-Lipoyl gcvh-L protein in the cytosol. GcvH-L complex lipoylation, encoded by USA300HOU_RS01740.
- N-Lipoyl gcvh-L protein + NAD+ => N-Lipoyl ADP-ribose gcvh-L protein + Nicotinamide in the cytosol. GcvH-L complex ADP ribosylation, encoded by USA300HOU_RS01735.
- N-Lipoyl ADP-ribose gcvh-L protein + H2O => ADPribose + N-Lipoyl gcvh-L protein + H+ in the cytosol. GcvH-L complex reverse ADP ribosylation, encoded by USA300HOU_RS01730.
- H2O + Nicotinamide => Nicotinate + Ammonium in the cytosol. Nicotinamidase (EC 3.5.1.19), encoded by USA300HOU_RS10420. Rhea 14545, 14547; KEGG R01268; MetaNetX MNXR101977.
- Nicotinate D-ribonucleoside + Phosphate <=> Nicotinate + Alpha-D-Ribose 1-phosphate in the cytosol. Nucleotide phosphatase, encoded by USA300HOU_RS11545 or USA300HOU_RS00720.
- Phosphate + N Ribosylnicotinamide <=> Nicotinamide + Alpha-D-Ribose 1-phosphate in the cytosol. Purine-nucleoside phosphorylase, encoded by USA300HOU_RS11545 or USA300HOU_RS00720.
- 5-Formyltetrahydrofolate + ATP => ADP + 5,10-Methenyltetrahydrofolate + Phosphate in the cytosol. 5 formethyltetrahydrofolate cyclo ligase (EC 6.3.3.2), encoded by USA300HOU_RS08275. Rhea 10488, 10491; KEGG R02301; MetaNetX MNXR99668.
- L-Malate + UDP-N-acetyl-D-glucosamine => N-acetylglucosaminylmalate + H+ + UDP in the cytosol. N-acetyl-alpha-D-glucosaminyl L-malate synthase, encoded by USA300HOU_RS07460.
- N-acetylglucosaminylmalate + H2O => Acetate + Glucosamine malate in the cytosol. D-glucosaminyl L-malate synthase, encoded by USA300HOU_RS02975.
- L-Cysteine + Glucosamine malate => Bacillithiol + H2O in the cytosol. Bacillithiol synthase, encoded by USA300HOU_RS05915.
- Bacillithiol + Fosfomycin => Fosfomycin-bacillithiol in the cytosol. Bacillithiol-S-transferase, encoded by USA300HOU_RS12625.
- L-Glutamate 1-semialdehyde <=> 5-Amino-4-oxopentanoate in the cytosol. Glutamate-1-semialdehyde aminotransferase (EC 5.4.3.8), encoded by USA300HOU_RS08830 or USA300HOU_RS10110. Rhea 14265, 14267; KEGG R02272; MetaNetX MNXR99850.
- 2 5-Amino-4-oxopentanoate => 2 H2O + H+ + Porphobilinogen in the cytosol. Porphobilinogen synthase (EC 4.2.1.24), encoded by USA300HOU_RS08835. Rhea 24064, 24066; KEGG R00036; MetaNetX MNXR103095.
- H2O + 4 Porphobilinogen => Hydroxymethylbilane + 4 Ammonium in the cytosol. Hydroxymethylbilane synthase (EC 2.5.1.61, 4.3.1.8), encoded by USA300HOU_RS08845. Rhea 13187, 13186; KEGG R00084; MetaNetX MNXR100658.
- Hydroxymethylbilane => H2O + Uroporphyrinogen III in the cytosol. Uroporphyrinogen-III synthase (EC 4.2.1.75), encoded by USA300HOU_RS08840. Rhea 18966, 18968; KEGG R03165; MetaNetX MNXR105139.
- 2 S-Adenosyl-L-methionine + Uroporphyrinogen III => 2 S-Adenosyl-L-homocysteine + Dihydrosirohydrochlorin + 2 H+ in the cytosol. Uroporphyrinogen methyltransferase, encoded by USA300HOU_RS12965.
- Dihydrosirohydrochlorin + NAD+ => H+ + NADH + Sirohydrochlorin in the cytosol. Sirohydrochlorin dehydrogenase (NAD) (EC 1.3.1.76), encoded by USA300HOU_RS12965. Rhea 15613, 15614; KEGG R03947; MetaNetX MNXR104373.
- 4 H+ + Uroporphyrinogen III => 4 CO2 + Coproporphyrinogen III in the cytosol. Uroporphyrinogen decarboxylase (uroporphyrinogen III) (EC 4.1.1.37), encoded by USA300HOU_RS09795. Rhea 19868, 19865; KEGG R03197; MetaNetX MNXR105140.
- Coproporphyrinogen III + FAD => Coproporphyrin III + FADH2 in the cytosol. Coproporphyrinogen III oxidase, encoded by USA300HOU_RS09785.
- S-Adenosyl-L-methionine + GTP => (8S)-3',8-cyclo-7,8-dihydroguanosine 5'-triphosphate + 5'-Deoxyadenosine + L-Methionine in the cytosol. GTP 3',8'-cyclase, encoded by USA300HOU_RS12285.
- (8S)-3',8-cyclo-7,8-dihydroguanosine 5'-triphosphate + H2O => Cyclic pyranopterin monophosphate + Diphosphate in the cytosol. Cyclic pyranopterin monophosphate synthase, encoded by USA300HOU_RS12315.
- GTP + 3 H2O => 2 5 Diamino 6 hydroxy 4 5 phosphoribosylamino pyrimidine + Formate + H+ + Diphosphate in the cytosol. GTP cyclohydrolase II, encoded by USA300HOU_RS09390.
- 2 5 Diamino 6 hydroxy 4 5 phosphoribosylamino pyrimidine + H2O + H+ => 5-Amino-6-(5'-phosphoribosylamino)uracil + Ammonium in the cytosol. Diaminohydroxyphosphoribosylaminopyrimidine deaminase, encoded by USA300HOU_RS09400. MetaNetX MNXR97430.
- 5-Amino-6-(5'-phosphoribosylamino)uracil + H+ + NADPH => 5-Amino-6-(5'-phosphoribitylamino)uracil + NADP+ in the cytosol. 5-amino-6-(5-phosphoribosylamino)uracil reductase (EC 1.1.1.193), encoded by USA300HOU_RS09400. Rhea 17848, 17846; KEGG R03458; MetaNetX MNXR95898.
- 5-Amino-6-(5'-phosphoribitylamino)uracil + H2O => 4-(1-D-Ribitylamino)-5-aminouracil + Phosphate in the cytosol. Pyrimidine phosphatase (EC 3.1.3.104, 3.1.3.-), encoded by USA300HOU_RS09395 and USA300HOU_RS09385. Rhea 25197, 25200; KEGG R07280; MetaNetX MNXR96145.
- ATP + GTP => AMP + Guanosine 3'-diphosphate 5'-triphosphate in the cytosol. ATP:GTP 3'-diphosphotransferase (EC 2.7.6.5), encoded by (USA300HOU_RS04985 or USA300HOU_RS13590) or USA300HOU_RS08695. Rhea 22091, 22089; KEGG R00429; MetaNetX MNXR100457.
- CO2 + H2O <=> H+ + Bicarbonate in the cytosol. HCO3 equilibration reaction (EC 4.2.1.1), no gene assigned. Rhea 10749, 10748; KEGG R10092, R00132; MetaNetX MNXR100482.
- L-Histidine <=> Histidine D in the cytosol. L-Histidine epimerization, encoded by USA300HOU_RS13390.
- S-Adenosyl-L-methionine + Histidine D => 5-Methylthioadenosine + Staphylopine intermediate in the cytosol. D-histidine Aminobutyril acid transfer, encoded by USA300HOU_RS13385.
- Hemoglobin => 4 Protoheme in the extracellular space. Heme Mediated Iron Acquisition, encoded by USA300HOU_RS05645 and USA300HOU_RS05640 and USA300HOU_RS09190.
- 6-hydroxymethyl dihydropterin + ATP => 6-hydroxymethyl-dihydropterin pyrophosphate + AMP in the cytosol. 6-hydroxymethyl-dihydropterin pyrophosphokinase, encoded by USA300HOU_RS02645.
- Chorismate <=> Isochorismate in the cytosol. Isochorismate synthase (EC 5.4.4.2), encoded by USA300HOU_RS05185. Rhea 18986, 18985; KEGG R01717; MetaNetX MNXR100784.
- H2O + Isochorismate => 2,3-Dihydro-2,3-dihydroxybenzoate + Pyruvate in the cytosol. Isochorismatase (EC 3.3.2.1), encoded by USA300HOU_RS14375. Rhea 11112, 11115; KEGG R03037; MetaNetX MNXR100785.
- Isochorismate + Succinate semialdehyde-thiamin diphosphate anion => 2-Succinyl-6-hydroxy-2,4-cyclohexadiene-1-carboxylate + Pyruvate + Thiamine diphosphate in the cytosol. 2-succinyl-6-hydroxy-2,4-cyclohexadiene 1-carboxylate synthase, encoded by USA300HOU_RS05190. MetaNetX MNXR134497.
- ATP + H+ + Lipoate => Lipoyl-AMP + Diphosphate in the cytosol. Lipoate-ATP adenylate transferase, encoded by USA300HOU_RS05100 or USA300HOU_RS01740.
- Lipoyl-AMP => AMP + Lipoate (protein bound) in the cytosol. Lipoyl-adenylate protein ligase, encoded by USA300HOU_RS05100 or USA300HOU_RS01740. MetaNetX MNXR101080.
- ATP + Lipoate => Lipoyl-adenylate + Diphosphate in the cytosol. Lipoate protein ligase 1, encoded by USA300HOU_RS04375.
- S-Adenosyl-L-methionine + Malonyl-[acyl-carrier protein] => S-Adenosyl-L-homocysteine + Malonyl-ACP methyl ester in the cytosol. Malonyl-coa methylation, no gene assigned.
- H+ + Malonyl-[acyl-carrier protein] + Malonyl-ACP methyl ester => Acyl carrier protein + CO2 + 3-Ketoglutaryl-ACP methyl ester in the cytosol. Malonyl-ACP methyl ester C-acyltransferase decarboxylating, encoded by USA300HOU_RS04875 and USA300HOU_RS04880.
- Acyl carrier protein + H2O => Apoprotein + H+ + Pantetheine 4'-phosphate in the cytosol. [acyl-carrier-protein] phosphodiesterase (EC 3.1.4.14), encoded by USA300HOU_RS01080. MetaNetX MNXR95411.
- Apoprotein + CoA => Acyl carrier protein + Adenosine 3',5'-bisphosphate in the cytosol. CoA:apo-[acyl-carrier-protein] pantetheinephosphotransferase, cytosol (EC 2.7.8.7), encoded by USA300HOU_RS11185 and USA300HOU_RS06195. MetaNetX MNXR95403.
- H+ + NADPH + 3-Ketoglutaryl-ACP methyl ester => 3-Hydroxyglutaryl-ACP methyl ester + NADP+ in the cytosol. 3-Ketoglutaryl-ACP methyl ester reduction, encoded by USA300HOU_RS06185.
- 3-Hydroxyglutaryl-ACP methyl ester => Enoylglutaryl-[acyl-carrier protein] methyl ester + H2O in the cytosol. 3-Hydroxyglutaryl-ACP methyl ester hydro-lyase, encoded by USA300HOU_RS11335.
- Enoylglutaryl-[acyl-carrier protein] methyl ester + H+ + NADPH => Glutaryl-ACP methyl ester + NADP+ in the cytosol. Enoylglutaryl-ACP methyl ester reduction, encoded by USA300HOU_RS05010.
- Glutaryl-ACP methyl ester + H+ + Malonyl-[acyl-carrier protein] => Acyl carrier protein + CO2 + 3-Ketopimeloyl-ACP methyl ester in the cytosol. Enoylglutaryl-ACP methyl ester C-acyltransferase decarboxylating, encoded by USA300HOU_RS04875 and USA300HOU_RS04880.
- H+ + NADPH + 3-Ketopimeloyl-ACP methyl ester => 3-Hydroxypimeloyl-ACP methyl ester + NADP+ in the cytosol. 3-Ketopimeloyl-ACP methyl ester reductase, encoded by USA300HOU_RS06185.
- 3-Hydroxypimeloyl-ACP methyl ester => Enoylpimeloyl-[acyl-carrier protein] methyl ester + H2O in the cytosol. 3-Hydroxypimeloyl-ACP methyl ester hydro-lyase, encoded by USA300HOU_RS11335.
- Enoylpimeloyl-[acyl-carrier protein] methyl ester + H+ + NADPH => NADP+ + Pimeloyl-ACP methyl ester in the cytosol. Enoylpimeloyl-ACP methyl ester reduction, encoded by USA300HOU_RS05010.
- CoA + H2O + Pimeloyl-ACP methyl ester => Acyl carrier protein + H+ + Methanol + Pimeloyl-CoA in the cytosol. 6-carboxyhexanoate-CoA ligase, encoded by USA300HOU_RS13115.
- 2-C-methyl-D-erythritol 4-phosphate + CTP => 4-(cytidine 5'-diphospho)-2-C-methyl-D-erythritol + Diphosphate in the cytosol. 2-C-methyl-D-erythritol 4-phosphate cytidylyltransferase, encoded by USA300HOU_RS01305 or USA300HOU_RS01325.
- 4-(cytidine 5'-diphospho)-2-C-methyl-D-erythritol + ATP => 2-phospho-4-(cytidine 5'-diphospho)-2-C-methyl-D-erythritol + ADP in the cytosol. 4-(cytidine 5'-diphospho)-2-C-methyl-D-erythritol kinase, encoded by USA300HOU_RS02530.
- ATP + NAD+ => ADP + NADP+ in the cytosol. NAD kinase, encoded by USA300HOU_RS04990.
- H2O + NMN => H+ + Phosphate + N Ribosylnicotinamide in the cytosol. Nicotinamide ribonucleotide phosphohydrolase, encoded by USA300HOU_RS04575 or USA300HOU_RS00125.
- ATP + H+ + Octanoate (n-C8:0) => AMP + Octanoate (protein bound) + Diphosphate in the cytosol. Octanoate non-lipoylated apo domain ligase, encoded by USA300HOU_RS03080. MetaNetX MNXR102155.
- H2O + O2 + Pyridoxamine 5'-phosphate => Hydrogen peroxide + Ammonium + Pyridoxal 5'-phosphate in the cytosol. Pyridoxamine 5'-phosphate oxidase (EC 1.4.3.5), no gene assigned. Rhea 15818, 15819; KEGG R00277; MetaNetX MNXR103355.
- ATP + Pyridoxal => ADP + Pyridoxal 5'-phosphate in the cytosol. Pyridoxal kinase, encoded by USA300HOU_RS03035.
- 5-amino-1-(5-phospho-D-ribosyl)imidazole + S-Adenosyl-L-methionine => 4-Amino-5-hydroxymethyl-2-methylpyrimidine + Carbon monoxide + 5'-Deoxyadenosine + Formate + L-Methionine in the cytosol. Phosphomethylpyrimidine synthase, no gene assigned.
- Fe2+ + Staphyloferrin A <=> Iron bound extracellular staphyloferrin A in the extracellular space. Staphyloferrin A Mediated Iron Acquisition, encoded by USA300HOU_RS00600 and USA300HOU_RS00595 and USA300HOU_RS00590 and USA300HOU_RS03500.
- 4 H+ + Uroporphyrinogen I <=> 4 CO2 + Coproporphyrinogen I in the cytosol. Uroporphyrinogen decarboxylase (uroporphyrinogen I) (EC 4.1.1.37), encoded by USA300HOU_RS09795. Rhea 31240, 31239; KEGG R04972; MetaNetX MNXR105141.
- Fe2+ + Staphyloferrin B <=> Iron bound extracellular staphyloferrin B in the extracellular space. Staphyloferrin B Mediated Iron Acquisition, encoded by USA300HOU_RS00600 and USA300HOU_RS00595 and USA300HOU_RS00590 and USA300HOU_RS03500.
- 2 Superoxide anion => Hydrogen peroxide + O2 in the cytosol. Superoxide dismutase, encoded by USA300HOU_RS00700 or USA300HOU_RS08290.
- Reduced glutathione + H2O => Cys Gly + L-Glutamate in the cytosol. Glutathione hydralase (periplasmic) (EC 3.4.19.13), encoded by USA300HOU_RS01070. Rhea 28809, 28808; KEGG R00494; MetaNetX MNXR100136.
- Reduced glutathione + Methylglyoxal => (R)-S-Lactoylglutathione in the cytosol. Lactoylglutathione lyase (EC 4.4.1.5), encoded by USA300HOU_RS02895. Rhea 19071, 19072; KEGG R02530; MetaNetX MNXR100355.
- H2O + (R)-S-Lactoylglutathione => Reduced glutathione + H+ + D-Lactate in the cytosol. Hydroxyacylglutathione hydrolase (EC 3.1.2.6), encoded by USA300HOU_RS02895. Rhea 25246, 25247; KEGG R01736; MetaNetX MNXR100353.
- Reduced glutathione + Nitric oxide => S-nitrosoglutathione + H+ in the cytosol. Glutathione nitrosylation (spontaneous), no gene assigned.
- S-nitrosoglutathione + NADP+ => NADPH + Reduced S-nitrosoglutathione in the cytosol. S-nitrosoglutathione nitroreductase, encoded by USA300HOU_RS04360.
- Oxidized glutathione + H+ + NADPH <=> 2 Reduced glutathione + NADP+ in the cytosol. Glutathione oxidoreductase (EC 1.8.1.7), no gene assigned. Rhea 11740, 11743; KEGG R00115; MetaNetX MNXR100098.
- 2 Reduced glutathione + Hydrogen peroxide => Oxidized glutathione + 2 H2O in the cytosol. Glutathione peridoxase (EC 1.11.1.9), encoded by USA300HOU_RS14230 or USA300HOU_RS06570. Rhea 16833, 16836; KEGG R00274; MetaNetX MNXR100446.
- H2O + Peptide-L-methionine + Oxidized thioredoxin <=> Peptide-L-methionine R-S-oxide + Reduced thioredoxin in the cytosol. Peptide-methionine thioredoxin-disulfide S-oxidoreductase, encoded by USA300HOU_RS07275.
- Hydrogen peroxide + Reduced thioredoxin => 2 H2O + Oxidized thioredoxin in the cytosol. Hydrogen peroxide reductase (thioredoxin) (EC 1.11.1.15, 1.11.1.16), encoded by USA300HOU_RS13755 and USA300HOU_RS05725. MetaNetX MNXR104815.

Genes: USA300HOU_RS06755, USA300HOU_RS05190, USA300HOU_RS01880, USA300HOU_RS03015, USA300HOU_RS01190, USA300HOU_RS14280, USA300HOU_RS11185, USA300HOU_RS06195, USA300HOU_RS13120, USA300HOU_RS01080, USA300HOU_RS09400, USA300HOU_RS03860, USA300HOU_RS03855, USA300HOU_RS06965, USA300HOU_RS10265, USA300HOU_RS13130, USA300HOU_RS11310, USA300HOU_RS14075, USA300HOU_RS05915, USA300HOU_RS12625, USA300HOU_RS13125, USA300HOU_RS06785, USA300HOU_RS02530, USA300HOU_RS02635, USA300HOU_RS13115, USA300HOU_RS14155, USA300HOU_RS00640, USA300HOU_RS00625, USA300HOU_RS00610, USA300HOU_RS04815, USA300HOU_RS09390, USA300HOU_RS13135, USA300HOU_RS12315, USA300HOU_RS09790, USA300HOU_RS13905, USA300HOU_RS09785, USA300HOU_RS08130, USA300HOU_RS07290, USA300HOU_RS08805, USA300HOU_RS05180, USA300HOU_RS05200, USA300HOU_RS06875, USA300HOU_RS13760, USA300HOU_RS07595, USA300HOU_RS08945, USA300HOU_RS03090, USA300HOU_RS11075, USA300HOU_RS14090, USA300HOU_RS13245, USA300HOU_RS05010, USA300HOU_RS03070, USA300HOU_RS08195, USA300HOU_RS08200, USA300HOU_RS04375, USA300HOU_RS08205, USA300HOU_RS05470, USA300HOU_RS01735, USA300HOU_RS01800, USA300HOU_RS02940, USA300HOU_RS13680, USA300HOU_RS01740, USA300HOU_RS06410, USA300HOU_RS04740, USA300HOU_RS01730, USA300HOU_RS07525, USA300HOU_RS07515, USA300HOU_RS08275, USA300HOU_RS07460, USA300HOU_RS02975, USA300HOU_RS09195, USA300HOU_RS08830, USA300HOU_RS10110, USA300HOU_RS01070, USA300HOU_RS13340, USA300HOU_RS12285, USA300HOU_RS04985, USA300HOU_RS13590, USA300HOU_RS08695, USA300HOU_RS05565, USA300HOU_RS12690, USA300HOU_RS05570, USA300HOU_RS11300, USA300HOU_RS11335, USA300HOU_RS13385, USA300HOU_RS13390, USA300HOU_RS08845, USA300HOU_RS13815, USA300HOU_RS13820, USA300HOU_RS05645, USA300HOU_RS05640, USA300HOU_RS09190, USA300HOU_RS11305, USA300HOU_RS06185, USA300HOU_RS04875, USA300HOU_RS04880, USA300HOU_RS02645, USA300HOU_RS00630, USA300HOU_RS05185, USA300HOU_RS02895, USA300HOU_RS14375, USA300HOU_RS05100, USA300HOU_RS04580, USA300HOU_RS12330, USA300HOU_RS12310, USA300HOU_RS14085, USA300HOU_RS12325, USA300HOU_RS12295, USA300HOU_RS12300, USA300HOU_RS07520, USA300HOU_RS05295, USA300HOU_RS01895, USA300HOU_RS00605, USA300HOU_RS01305, USA300HOU_RS01325, USA300HOU_RS04990, USA300HOU_RS03085, USA300HOU_RS04575, USA300HOU_RS00125, USA300HOU_RS10420, USA300HOU_RS14080, USA300HOU_RS11545, USA300HOU_RS00720, USA300HOU_RS03080, USA300HOU_RS04360, USA300HOU_RS09395, USA300HOU_RS09385, USA300HOU_RS03095, USA300HOU_RS14230, USA300HOU_RS06570, USA300HOU_RS03035, USA300HOU_RS07275, USA300HOU_RS11500, USA300HOU_RS08835, USA300HOU_RS06085, USA300HOU_RS04525, USA300HOU_RS04530, USA300HOU_RS04520, USA300HOU_RS04535, USA300HOU_RS04515, USA300HOU_RS04660, USA300HOU_RS04640, USA300HOU_RS04825, USA300HOU_RS05615, USA300HOU_RS06135, USA300HOU_RS12965, USA300HOU_RS08635, USA300HOU_RS09100, USA300HOU_RS00600, USA300HOU_RS00595, USA300HOU_RS00590, USA300HOU_RS03500, USA300HOU_RS06145, USA300HOU_RS08840, USA300HOU_RS09795, USA300HOU_RS11295, USA300HOU_RS13380, USA300HOU_RS00700, USA300HOU_RS08290, USA300HOU_RS00615, USA300HOU_RS09530, USA300HOU_RS09525, USA300HOU_RS13755, USA300HOU_RS05725

Subsystem: Cofactor and Prosthetic Group Metabolism